Gene list: Periodic genes peaking at 30 to 39% of the cell cycle
Species: Schizosaccharomyces pombe
Database: Cyclebase 3.0 (Santos et al. 2015, PMID:25378319)
Description: Peak time is given as a percentage of the cycle, counted from cell division.
Parent terms: is a Cell-cycle periodic genes (top 500 by Cyclebase rank)

Genes (52):
- adh4 (alcohol dehydrogenase Adh4): (rank 220, peak 37%)
- amt1 (plasma membrane ammonium transmembrane transporter Amt1): (rank 177, peak 31%)
- asn1 (asparagine synthetase): (rank 190, peak 35%)
- cfh2 (chitin synthase regulatory factor): (rank 131, peak 34%)
- cgs1 (cAMP-dependent protein kinase regulatory subunit Cgs1): (rank 437, peak 38%)
- clr5 (silencing factor Clr5): (rank 110, peak 37%)
- cxr1 (splicing factor Cxr1): (rank 278, peak 31%)
- dak2 (dihydroxyacetone kinase Dak2): (rank 465, peak 30%)
- dfg501 (mannan endo-1,6-alpha-mannosidase): (rank 439, peak 38%)
- edc1 (protein Edc1): (rank 376, peak 33%)
- gor2 (glyoxylate reductase): (rank 295, peak 32%)
- gpx1 (H2O2 scavenger glutathione peroxidase Gpx1): (rank 231, peak 30%)
- gst3 (glutathione S-transferase Gst3): (rank 328, peak 30%)
- hom2 (aspartate semialdehyde dehydrogenase): (rank 321, peak 38%)
- les1 (nuclear bridge Ish domain protein Les1): (rank 219, peak 31%)
- maf1 (RNA polymerase III-inhibiting protein Maf1): (rank 206, peak 30%)
- mpc1 (protein mpc1): (rank 489, peak 37%)
- mpr1 (histidine-containing response regulator phosphotransferase Mpr1): (rank 452, peak 35%)
- msy1 (MS ion channel protein 1): (rank 170, peak 36%)
- msy2 (MS ion channel protein 2): (rank 318, peak 36%)
- odc1 (2-oxoadipate/2-oxoglutarate transporter): (rank 340, peak 30%)
- pcs60 (acetyl-CoA ligase): (rank 492, peak 36%)
- pdr1 (ABC transmembrane transporter Pdr1): (rank 145, peak 39%)
- plb1 (lysophospholipase 1): (rank 473, peak 38%)
- ppk15 (serine/threonine protein kinase Ppk15): (rank 342, peak 33%)
- spd1 (ribonucleotide reductase (RNR) inhibitor): (rank 45, peak 37%)
- SPOM_SPAC1039.01 (amino acid permease): (rank 394, peak 37%)
- SPOM_SPAC1B3.08 (uncharacterized protein): (rank 161, peak 36%)
- SPOM_SPAC26F1.07 (NADPH-dependent aldo-keto reductase): (rank 391, peak 38%)
- SPOM_SPAC323.07C (MatE family transporter): (rank 415, peak 33%)
- SPOM_SPAC521.03 (dehydrogenase): (rank 237, peak 30%)
- SPOM_SPAC56E4.03 (aromatic aminotransferase): (rank 464, peak 33%)
- SPOM_SPAC9E9.04 (bcap family protein): (rank 227, peak 33%)
- SPOM_SPBC1271.08C (uncharacterized protein): (rank 152, peak 36%)
- SPOM_SPBC365.16 (uncharacterized protein): (rank 108, peak 39%)
- SPOM_SPBC8E4.03 (agmatinase 2): (rank 299, peak 35%)
- SPOM_SPCC1494.08C (uncharacterized protein): (rank 166, peak 32%)
- srk1 (MAPK-activated protein kinase Srk1): (rank 281, peak 38%)
- tda1 (threonine ammonia-lyase): (rank 479, peak 38%)
- Tf2-1 (retrotransposable element/transposon Tf2-type): (rank 255, peak 36%)
- Tf2-11 (retrotransposable element/transposon Tf2-type): (rank 469, peak 32%)
- Tf2-12 (retrotransposable element/transposon Tf2-type): (rank 482, peak 34%)
- Tf2-4 (retrotransposable element/transposon Tf2-type): (rank 401, peak 32%)
- Tf2-6 (retrotransposable element/transposon Tf2-type): (rank 487, peak 33%)
- uge1 (UDP-glucose 4-epimerase Uge1): (rank 125, peak 36%)
- urg1 (GTP cyclohydrolase II): (rank 195, peak 33%)
- uvi15 (tail anchored plasma membrane protein Uvi15): (rank 218, peak 31%)
- vht1 (plasma membrane vitamin H transmembrane transporter Vht1): (rank 244, peak 38%)
- vip1 (RNA-binding protein Vip1): (rank 185, peak 34%)
- wwm2 (protein wwm2): (rank 214, peak 35%)
- zfs1 (zinc finger protein): (rank 402, peak 35%)
- zip2 (zinc transporter): (rank 137, peak 39%)
